Organism: Bordetella parapertussis (strain 12822 / ATCC BAA-587 / NCTC 13253)

Sub-pathway: precorrin-2 from uroporphyrinogen III
Step 1 of 1: Siroheme synthase, gene cysG (BPP1151), UniProt Q7WB57, EC 2.1.1.107, 1.3.1.76, 4.99.1.4
  uroporphyrinogen III + 2 S-adenosyl-L-methionine = precorrin-2 + 2 S-adenosyl-L-homocysteine + H(+) [RHEA:32459]
  precorrin-2 + NAD(+) = sirohydrochlorin + NADH + 2 H(+) [RHEA:15613]
  siroheme + 2 H(+) = sirohydrochlorin + Fe(2+) [RHEA:24360]
  Evidence for the pathway: by sequence model

Sub-pathway: sirohydrochlorin from precorrin-2
Step 1 of 1: Siroheme synthase, gene cysG (BPP1151), UniProt Q7WB57, EC 2.1.1.107, 1.3.1.76, 4.99.1.4
  uroporphyrinogen III + 2 S-adenosyl-L-methionine = precorrin-2 + 2 S-adenosyl-L-homocysteine + H(+) [RHEA:32459]
  precorrin-2 + NAD(+) = sirohydrochlorin + NADH + 2 H(+) [RHEA:15613]
  siroheme + 2 H(+) = sirohydrochlorin + Fe(2+) [RHEA:24360]
  Function: Multifunctional enzyme that catalyzes the SAM-dependent methylations of uroporphyrinogen III at position C-2 and C-7 to form precorrin-2 via precorrin-1. Then it catalyzes the NAD-dependent ring dehydrogenation of precorrin-2 to yield sirohydrochlorin. Finally, it catalyzes the ferrochelation of sirohydrochlorin to yield siroheme.
  Evidence for the pathway: by sequence model

Pathway: adenosylcobalamin biosynthesis (cofactor biosynthesis) in Bordetella parapertussis (strain 12822 / ATCC BAA-587 / NCTC 13253).
